MNXR140940: RXN0-6359.c

Reaction: thiocyanate + an unsulfurated [sulfur carrier] = a sulfurated [sulfur carrier] + hydrogen cyanide
Not balanced or not checked.
EC numbers: 2.8.1.-

The same reaction in each source database:
- ModelSEED rxn26377 (RXN0-6359.c): HCN + Sulfurated-Sulfur-Acceptors = H+ + Thiocyanate + Unsulfurated-Sulfur-Acceptors
